2-iodohexadecanal
Rattus norvegicus, Comparative Toxicogenomics Database, MeSH C065952

2-iodohexadecanal results in decreased expression of mRNA:
- Gpx1, Slc5a5, Txnrd1 (PMID 38013145)

2-iodohexadecanal results in increased phosphorylation of protein:
- Akt1 (PMID 38013145)

2-iodohexadecanal results in increased expression of mRNA:
- Tgfb1 (PMID 38013145)

Interactions in context:
- [2-iodohexadecanal co-treated with TSHB protein] results in increased expression of BAX protein (PMID 25657048)
- [2-iodohexadecanal co-treated with TSHB protein] results in increased activity of CASP3 protein (PMID 25657048)
- 2-iodohexadecanal inhibits the reaction [TSHB protein results in increased expression of CCND1 protein] (PMID 25657048)
- 2-iodohexadecanal inhibits the reaction [TSHB protein results in increased expression of CCND3 protein] (PMID 25657048)
- 2-iodohexadecanal inhibits the reaction [TSHB protein affects the localization of CDKN1A protein] (PMID 25657048)
- 2-iodohexadecanal inhibits the reaction [TSHB protein affects the localization of CDKN1B protein] (PMID 25657048)
- 2-iodohexadecanal inhibits the reaction [TSHB protein results in increased expression of DUOX1 mRNA] (PMID 27568464)
- 2-iodohexadecanal inhibits the reaction [TSHB protein results in increased expression of DUOX2 mRNA] (PMID 27568464)
- 2-iodohexadecanal inhibits the reaction [TSHB protein results in increased expression of FOXE1 mRNA] (PMID 27568464)
- 2-iodohexadecanal inhibits the reaction [TSHB protein results in increased expression of FOXE1 protein] (PMID 27568464)
- 2-(4-morpholinyl)-8-phenyl-4H-1-benzopyran-4-one inhibits the reaction [2-iodohexadecanal results in decreased expression of GPX1 mRNA] (PMID 38013145)
- Selenium inhibits the reaction [2-iodohexadecanal results in decreased expression of GPX1 mRNA] (PMID 38013145)
- [2-iodohexadecanal co-treated with TSHB protein] results in decreased expression of JUN protein (PMID 25657048)
- [2-iodohexadecanal co-treated with TSHB protein co-treated with NKX2-1 protein] binds to SLC5A5 enhancer (PMID 27568464)
- [2-iodohexadecanal co-treated with TSHB protein co-treated with NKX2-1 protein] binds to SLC5A5 promoter (PMID 27568464)
- [2-iodohexadecanal co-treated with TSHB protein co-treated with NKX2-1 protein] binds to TG promoter (PMID 27568464)
- [2-iodohexadecanal co-treated with TSHB protein co-treated with NKX2-1 protein] binds to TPO promoter (PMID 27568464)
- 2-iodohexadecanal inhibits the reaction [TSHB protein results in increased expression of NKX2-1 mRNA] (PMID 27568464)
- 2-iodohexadecanal inhibits the reaction [TSHB protein promotes the reaction [PAX8 protein binds to SLC5A5 enhancer]] (PMID 27568464)
- 2-iodohexadecanal inhibits the reaction [TSHB protein promotes the reaction [PAX8 protein binds to SLC5A5 promoter]] (PMID 27568464)
- 2-iodohexadecanal inhibits the reaction [TSHB protein promotes the reaction [PAX8 protein binds to TG promoter]] (PMID 27568464)
- 2-iodohexadecanal inhibits the reaction [TSHB protein promotes the reaction [PAX8 protein binds to TPO promoter]] (PMID 27568464)
- 2-iodohexadecanal inhibits the reaction [TSHB protein results in increased expression of PAX8 mRNA] (PMID 27568464)
- 2-iodohexadecanal inhibits the reaction [TSHB protein results in increased expression of PAX8 protein] (PMID 27568464)
- 2-iodohexadecanal inhibits the reaction [Methimazole results in increased expression of PCNA protein] (PMID 20036711)
- 2-(4-morpholinyl)-8-phenyl-4H-1-benzopyran-4-one inhibits the reaction [2-iodohexadecanal results in decreased expression of SLC5A5 mRNA] (PMID 38013145)
- 2-iodohexadecanal inhibits the reaction [TSHB protein results in increased expression of SLC5A5 mRNA] (PMID 27568464)
- 2-iodohexadecanal inhibits the reaction [TSHB protein results in increased expression of SLC5A5 protein] (PMID 27568464)
- 2-iodohexadecanal inhibits the reaction [TSHB protein results in increased expression of TG mRNA] (PMID 27568464)
- 2-iodohexadecanal inhibits the reaction [TSHB protein results in increased expression of TG protein] (PMID 27568464)
- Selenium inhibits the reaction [2-iodohexadecanal results in increased expression of TGFB1 mRNA] (PMID 38013145)
- 2-iodohexadecanal inhibits the reaction [TSHB protein results in increased expression of TPO mRNA] (PMID 27568464)
- 2-iodohexadecanal inhibits the reaction [TSHB protein results in increased expression of TPO protein] (PMID 27568464)
- 2-(4-morpholinyl)-8-phenyl-4H-1-benzopyran-4-one inhibits the reaction [2-iodohexadecanal results in decreased expression of TXNRD1 mRNA] (PMID 38013145)
- Selenium inhibits the reaction [2-iodohexadecanal results in decreased expression of TXNRD1 mRNA] (PMID 38013145)

Effects on cell and tissue processes:
- [2-iodohexadecanal co-treated with TSHB protein] results in increased apoptotic process, in Thyroid Gland, Cell Line (PMID 25657048)
- [[2-iodohexadecanal co-treated with TSHB protein] results in increased apoptotic process] which results in increased activity of CASP3 protein, in Thyroid Gland, Cell Line (PMID 25657048)
- 2-iodohexadecanal inhibits the reaction [[Methimazole affects cAMP metabolic process] which results in increased abundance of Cyclic AMP], in Thyroid Gland (PMID 20036711)
- 2-iodohexadecanal inhibits the reaction [Methimazole results in increased cell population proliferation], in Thyroid Epithelial Cells (PMID 20036711)
- [2-iodohexadecanal co-treated with TSHB protein] affects cellular calcium ion homeostasis, in Thyroid Gland, Cell Line, Intracellular Space (PMID 27568464)
- [[2-iodohexadecanal co-treated with TSHB protein] affects cellular calcium ion homeostasis] which affects the abundance of Calcium, in Thyroid Gland, Cell Line, Intracellular Space (PMID 27568464)
- [2-iodohexadecanal co-treated with TSHB protein] results in decreased cellular metabolic process, in Thyroid Gland, Cell Line (PMID 25657048)
- 2-iodohexadecanal inhibits the reaction [[TSHB protein affects glucose import] which results in increased uptake of Deoxyglucose], in Thyroid Gland, Cell Line (PMID 27568464)
- [2-iodohexadecanal co-treated with TSHB protein] affects hydrogen peroxide metabolic process, in Thyroid Gland, Cell Line (PMID 27568464)
- [[2-iodohexadecanal co-treated with TSHB protein] affects hydrogen peroxide metabolic process] which affects the abundance of Hydrogen Peroxide, in Thyroid Gland, Cell Line (PMID 27568464)
- 2-iodohexadecanal inhibits the reaction [[TSHB protein affects iodide transport] which results in increased uptake of Iodine-125], in Thyroid Gland, Cell Line (PMID 27568464)
- [2-iodohexadecanal affects mitotic cell cycle process] which results in decreased mitotic S phase, in Thyroid Gland, Cell Line (PMID 25657048)
- [2-iodohexadecanal affects mitotic cell cycle process] which results in increased mitotic G1 phase, in Thyroid Gland, Cell Line (PMID 25657048)
